SB 243213
Homo sapiens, Comparative Toxicogenomics Database, MeSH C406343

Interactions in context:
- SB 243213 binds to and results in decreased activity of HTR2C protein (PMID 11489455)
